MalR regulon
Streptococcus uberis 0140J, RegPrecise 3

Biological process: Maltose utilization; Maltodextrin utilization
Effector: Maltose
Regulator family: LacI
Regulator locus tag: SUB0235, SUB1142
Regulog: MalR - Streptococcaceae
Regulator type: Transcription factor
Regulation mode: repressor
Size: 8 genes in 4 operons
Method: comparative genomics reconstruction; positions are relative to the first gene's start codon

Regulated operons:
- ptsG-rgfB. Site: AAACGCAAACGTTTGCGTAA at -70 (score 6.4). Genes: ptsG (SUB0236): PTS system glucose-specific EIICBA component (EC 2.7.1.69); rgfB (SUB0237): Exodeoxyribonuclease III (EC 3.1.11.2).
- malR. Site: TTATGCAACCGTTTGCAGAA at -161 (score 6). Genes: malR (SUB1142): Maltose utilization transcriptional regulator MalR, LacI family.
- malM-malP. Site: TTACGCAAACGGTTGCGTTA at -56 (score 6.4). Genes: malM (SUB1141): 4-alpha-glucanotransferase (amylomaltase) (EC 2.4.1.25); malP (SUB1140): Maltodextrin phosphorylase (EC 2.4.1.1).
- malE-malF-malG. Site: TTCTGCAAACGGTTGCATAA at -55 (score 6.2). Genes: malE (SUB1143): Maltose/maltodextrin ABC transporter, substrate-binding protein; malF (SUB1144): Maltose/maltodextrin ABC transporter, permease protein 1; malG (SUB1145): Maltose/maltodextrin ABC transporter, permease protein 2.
